Curated chemical-gene interactions, Comparative Toxicogenomics Database
Organism: Homo sapiens

Interactions in context:
- the compound inhibits the reaction [androstane-3,17-dione results in increased expression of AR mRNA] (PMID 38122923)
- the compound inhibits the reaction [androstane-3,17-dione results in increased expression of ELK1 mRNA] (PMID 38122923)
- the compound inhibits the reaction [Dihydrotestosterone results in increased expression of ELK1 mRNA] (PMID 38122923)
- the compound inhibits the reaction [androstane-3,17-dione results in increased expression of MKI67 protein] (PMID 38122923)

Effects on cell and tissue processes:
- the compound inhibits the reaction [androstane-3,17-dione results in increased cell population proliferation], in Urinary Bladder, Cell Line, Tumor (PMID 38122923)
- the compound inhibits the reaction [[androstane-3,17-dione results in increased cell population proliferation] which results in increased expression of MKI67 protein], in Urinary Bladder, Cell Line, Tumor (PMID 38122923)

Compound: apalutamide (MeSH C572045)
